ENAM (Homo sapiens): relations recorded in Comparative Toxicogenomics Database

ENAM is affected by benzo[a]pyrene [PMID 27901495]; bisphenol A [PMID 31601247]; copper(II) chloride [PMID 17211630]; doxorubicin [PMID 29803840]; fulvestrant [PMID 31601247].